One subsystem of OptFlux repository model iCyp752, a genome-scale metabolic model of an organism that the file does not name: 9 reactions and 5 genes.
The model file names no subsystems; reactions are grouped by the subsystem or pathway that their identifiers have in BiGG, VMH, KEGG or MetaCyc, so a group may be only a fragment of its pathway.

1. GTP cyclohydrolase II, EC 3.5.4.25
   3 H2O + GTP -> H+ + PPi + Formate + 2,5-Diamino-6-(5'-phosphoribosylamino)-4-pyrimidineone  (cytosol)
   Genes: PCC8801_3439

2. 2,5-Diamino-6-hydroxy-4-(5-phosphoribosylamino)-pyrimidine, EC 3.5.4.26
   H2O + H+ + 2,5-Diamino-6-(5'-phosphoribosylamino)-4-pyrimidineone -> NH3 + 5-Amino-6--5-phosphoribosylaminouracil  (cytosol)
   Genes: PCC8801_1230

3. 5-amino-6-(5-phosphoribitylamino)uracil:NADP+ 1'-oxidoreductase, EC 1.1.1.193
   H+ + NADPH + 5-Amino-6--5-phosphoribosylaminouracil -> NADP + 5-Amino-6--5-phosphoribitylaminouracil  (cytosol)
   Genes: PCC8801_1230

4. pyrimidine phosphatase, EC 3.1.3.-
   H2O + 5-Amino-6--5-phosphoribitylaminouracil -> H+ + Phosphate + 4--1-D-Ribitylamino-5-aminouracil  (cytosol)

5. 6,7-Dimethyl-8-(1-D-ribityl)lumazine:6,7-dimethyl-8-(1-D-ribityl), EC 2.5.1.9
   4--1-D-Ribitylamino-5-aminouracil + 3-4-dihydroxy-2-butanone4-phosphate -> 2 H2O + H+ + Phosphate + 6-7-Dimethyl-8--1-D-ribityllumazine  (cytosol)
   Genes: PCC8801_2472

6. Riboflavin synthase, EC 2.5.1.9
   2 6-7-Dimethyl-8--1-D-ribityllumazine -> Riboflavin + 4--1-D-Ribitylamino-5-aminouracil  (cytosol)
   Genes: PCC8801_1220

7. ATP:riboflavin 5'-phosphotransferase, EC 2.7.1.26
   ATP + Riboflavin -> ADP + FMN  (cytosol)
   Genes: PCC8801_2079

8. ATP:FMN adenylyltransferase, EC 2.7.7.2
   H+ + ATP + FMN -> PPi + FAD  (cytosol)
   Genes: PCC8801_2079

9. 3,4-Dihydroxy-2-butanone 4-phosphate synthase, EC 4.1.99.12
   D-Ribulose5-phosphate -> H+ + Formate + 3-4-dihydroxy-2-butanone4-phosphate  (cytosol)
   Genes: PCC8801_3439

Genes: PCC8801_1220, PCC8801_2079, PCC8801_3439, PCC8801_1230, PCC8801_2472

Subsystem: Riboflavin metabolism